MNXR164228: reaction in the MetaNetX namespace

Reaction: 2 a reduced two electron carrier + 2 O2 + 7,8-dihydroneoxanthin = fucoxanthinol + 2 Acceptor + 3 H2O
Not balanced or not checked.
EC numbers: 1.14.99.M8

The same reaction in each source database:
- MetaCyc RXN-19197: 7,8-dihydroneoxanthin + 2 dioxygen + 2 a reduced two electron carrier => fucoxanthinol + 3 H2O + 2 an oxidized electron carrier
- ModelSEED rxn45661: 2 O2 + 2 Donor-H2 + 7,8-dihydro-neoxanthin = 3 H2O + 2 Acceptor + 8-oxo-trans-neoxanthin
